SIL1 (SGD:S000005391)
Organism: Saccharomyces cerevisiae S288C
Type: Gene Ontology causal activity model

Annotated activities:
- SIL1 has adenyl-nucleotide exchange factor activity [PMID 10958688]
- SIL1 has adenyl-nucleotide exchange factor activity; input KAR2 [PMID 10958688]
- SIL1 acts in SRP-dependent cotranslational protein targeting to membrane, translocation [PMID 10958688]
Other statements:
- SIL1 (located in endoplasmic reticulum) [PMID 26928762]